A compound

Properties:
* Formula: NH2R

This compound is Primary monoamine.
KEGG compound C00893

Cross-references:
* PubChem: 4149
* ChEBI: 32877
